N-(6-chlorophenoxyhexyl)-N''-cyano-N''-4-pyridylguanidine
Homo sapiens, Comparative Toxicogenomics Database, MeSH C401312

Effects on cell and tissue processes:
- N-(6-chlorophenoxyhexyl)-N''-cyano-N''-4-pyridylguanidine results in decreased erythrocyte development, in Megakaryocytes (PMID 25894564)
- N-(6-chlorophenoxyhexyl)-N''-cyano-N''-4-pyridylguanidine results in decreased megakaryocyte development, in Megakaryocytes (PMID 25894564)
- N-(6-chlorophenoxyhexyl)-N''-cyano-N''-4-pyridylguanidine results in increased negative regulation of cell growth, in Megakaryocytes (PMID 25894564)
- N-(6-chlorophenoxyhexyl)-N''-cyano-N''-4-pyridylguanidine results in increased negative regulation of cell population proliferation, in Megakaryocytes (PMID 25894564)
